Schematic illustration of SRI regulating apoptosis in HCC
Sorcin Inhibits Mitochondrial Apoptosis by Interacting with STAT3 via NF-κB Pathway. Yizi Li, et al. Int J Mol Sci. 2024 Jul;25(13). PMC11241191, F7

A schematic illustration of SRI regulating apoptosis in HCC. SRI overexpression inhibits the apoptosis of HCC cells by interacting with STAT3 via NF-κB pathway, whereas opposing effects were observed for knockdown of SRI. Stattic, an inhibitor of STAT3, promotes apoptosis of HCC cells via NF-κB pathway. Avicularin, the inhibitor of NF-κB, which promotes apoptosis of HCC cells. ↑: represent upregulation or promotion. ↓: represent downregulation or inhibition

Text mining of the figure suggests these Homo sapiens genes: SRI, STAT3, BCL2, NDUFA13
